CAK (Cdk activating kinase [nucleoplasm])
Signalling relations curated in SPIKE. Organism: Homo sapiens.

- Complex with members: CDK7, CCNH, MNAT1
- Member of: TFIIH (complex)
- Upstream: CK2 activates (+) CAK by phosphorylation, acting on CCNH [Schneider 2002, PMID 12140753]
- Downstream: CAK activates (+) THRA by phosphorylation [Compe 2007, PMID 17952069] [Le May 2010, PMID 20725631]
- Downstream: CAK activates (+) PPARs by phosphorylation [Compe 2005, PMID 15988019] [Le May 2010, PMID 20725631]
- Downstream: CAK activates (+) CDK7 by phosphorylation [Le May 2010, PMID 20725631] [Drane 2004, PMID 15494306]
- Downstream: CAK activates (+) cyclin D1*/CDK6/CDKN1B. CDK activity stimulated by its CAK-complex phosphorylation. PMID: 12459251 ref REACTOME) PMID: 16782892 Generated from Curie catalysis re174_c_s749 and reaction (re174) [Calzone 2008, PMID 18319725]
- Downstream: CAK activates (+) CycA-Cdk2, acting on CCNA2. CDK activity activated by its phosphorylation by CAK-complexPMID: 11959850 Generated from Curie catalysis re310_c_s749 and reaction () [Vermeulen 2003, PMID 12814430] [Calzone 2008, PMID 18319725] [Morris 2002, PMID 11959850]
- Downstream: CAK activates (+) cyclin B1*/CDC2, acting on CCNB1. CDK activity stimulated by its CAK-complex phosphorylation. PMID: 12459251 PMID: 12814430 (ref REACTOME) PMID: 7799941 Generated from Curie catalysis re216_c_s749 and reaction () [Calzone 2008, PMID 18319725]
- Downstream: CAK activates (+) CACYBP by transcription regulation. CDTYPE:UNKNOWN_TRANSITION
CELLDESIGNER_TYPE: TRANSCRIPTIONGenerated from Curie catalysis re1164_c_s1327 and reaction () [Calzone 2008, PMID 18319725]
- Downstream: CAK activates (+) cyclin D1*/CDK4/CDKN1B, acting on CDKN1B. CDK activity stimulated by its CAK-complex phosphorylation. PMID: 12459251 PMID: 12814430 (ref REACTOME) PMID: 16782892 Generated from Curie catalysis re175_c_s749 and reaction (re175) [Bockstaele 2006, PMID 16782892] [Calzone 2008, PMID 18319725]
- Downstream: CAK activates (+) CycE-Cdk2, acting on CCNE1. CDK activity stimulated by its CAK-complex phosphorylation.PMID: 12459251 PMID: 12814430 (ref REACTOME) PMID: 7629134 Generated from Curie catalysis re147_c_s749 and reaction (re147) [Calzone 2008, PMID 18319725] [Aprelikova 1995, PMID 7629134] [Vermeulen 2003, PMID 12814430]
- Downstream: CAK activates (+) RARA by phosphorylation [Keriel 2002, PMID 11955452] [Le May 2010, PMID 20725631]
- Downstream: CAK activates (+) RARG by phosphorylation [Le May 2010, PMID 20725631] [Keriel 2002, PMID 11955452]
- Downstream: CAK activates (+) POLR2A by phosphorylation [Nouspikel 2011, PMID 21466822]
- Downstream: CAK inhibits (-) ERCC2 by physical interaction [Sandrock 2001, PMID 11445587]
- Interacts with: ERCC2 (Y2H) [PMID 11445587]